Ryanodine
organism not stated, Comparative Toxicogenomics Database, MeSH D012433

Ryanodine results in decreased activity of protein:
- RYR1 (PMID 15326217)

Ryanodine results in increased activity of protein:
- RYR1 (PMID 15326217)
